LDO45 (SGD:S000004755)
GO-CAM causal activity model. Organism: Saccharomyces cerevisiae S288C.

Other statements:
- LDO45 (located in cell periphery) [high throughput direct assay: PMID 26928762]